Pathway figure: Schematic biosynthetic pathway for carotenoids
Paper: Phytochemicals in Daucus carota and Their Health Benefits—Review Article. Tanveer Ahmad, et al. Foods. 2019 Sep;8(9):424. PMC6770766, Figure 5
Candidate Homo sapiens genes, from OCR of the figure and alias matching: SLC26A4
